MNXR165002: reaction in the MetaNetX namespace

Reaction: aldehydo-2-deoxy-D-ribose (MNXM1371288) + adenine (MNXM168) = 2'-deoxyadenosine (MNXM625) + H2O (WATER)
Mass and charge balanced.
Compounds:
- aldehydo-2-deoxy-D-ribose (MNXM1371288; chebi:28816), C5H10O4, charge 0, SMILES O=CC[C@H](O)[C@H](O)CO
- adenine (MNXM168; chebi:16708), C5H5N5, charge 0, SMILES NC1=C2N=CNC2=NC=N1
- 2'-deoxyadenosine (MNXM625; chebi:17256), C10H13N5O3, charge 0, SMILES NC1=NC=NC2=C1N=CN2[C@H]1C[C@H](O)[C@@H](CO)O1
- H2O (WATER; mnx:WATER), H2O, charge 0, SMILES [H]O[H]
EC numbers: 3.2.2.M2

The same reaction in each source database:
- MetaCyc RXN-20660: 2'-deoxyadenosine + H2O => adenine + 2-deoxy-D-ribose
